alpha-Neu5Ac-(2->8)-alpha-Neu5Ac-(2->3)-beta-Gal-(1->3)-beta-GalNAc-(1->4)-[alpha-Neu5Ac-(2->3)]-beta-Gal-(1->4)-beta-Glc-(1<->1')-Cer (Homo sapiens): relations recorded in Recon X
The pairs below are inferred automatically from reactions and complexes. Any citations are for those, not for the pair itself.

alpha-Neu5Ac-(2->8)-alpha-Neu5Ac-(2->3)-beta-Gal-(1->3)-beta-GalNAc-(1->4)-[alpha-Neu5Ac-(2->3)]-beta-Gal-(1->4)-beta-Glc-(1<->1')-Cer is produced from CMP-N-acetyl-beta-neuraminate(2-) [PMID 9199191]; alpha-N-acetylneuraminosyl-(2->3)-beta-D-galactosyl-(1->3)-N-acetyl-beta-D-galactosaminyl-(1->4)-[alpha-N-acetylneuraminosyl-(2->3)]-beta-D-galactosyl-(1->4)-beta-D-glucosyl-(1<->1')-N-acylsphingosine(2-) [PMID 9199191].